Curated chemical-gene interactions, Comparative Toxicogenomics Database
Organism: Homo sapiens

Effects on cell and tissue processes:
- [Ribavirin affects amine metabolic process] which results in increased abundance of the compound, in Lung, Cell Line, Tumor (PMID 36529159)

Compound: glutarylcarnitine (MeSH C053168)
